Lipopolysaccharide biosynthesis in Afipia carboxidovorans (strain ATCC 49405 / DSM 1227 / KCTC 32145 / OM5) (Oligotropha carboxidovorans)

Class: Bacterial outer membrane biogenesis

Member: 3-deoxy-manno-octulosonate cytidylyltransferase, gene kdsB (OCAR_7435), UniProt B6JJE4, EC 2.7.7.38
  3-deoxy-alpha-D-manno-oct-2-ulosonate + CTP = CMP-3-deoxy-beta-D-manno-octulosonate + diphosphate [RHEA:23448]
  Location: Cytoplasm
  Evidence for the pathway: by sequence model
